IL12A-IL12B-IL12RB2 complex

Organism: Homo sapiens

Subunits:
Interleukin-12 subunit alpha (IL12A, UniProt P29459). Cytokine that can act as a growth factor for activated T and NK cells, enhance the lytic activity of NK/lymphokine-activated Killer cells, and stimulate the production of IFN-gamma by resting PBMC.
Interleukin-12 subunit beta (IL12B, UniProt P29460). Cytokine that can act as a growth factor for activated T and NK cells, enhance the lytic activity of NK/lymphokine-activated killer cells, and stimulate the production of IFN-gamma by resting PBMC.
Interleukin-12 receptor subunit beta-2 (IL12RB2, UniProt Q99665). Receptor for interleukin-12. This subunit is the signaling component coupling to the JAK2/STAT4 pathway. Promotes the proliferation of T-cells as well as NK cells. Induces the promotion of T-cells towards the Th1 phenotype by strongly enhancing IFN-gamma production.